Curated chemical-gene interactions, Comparative Toxicogenomics Database
Organism: Rattus norvegicus

Effects on cell and tissue processes:
- the compound inhibits the reaction [[Sodium Chloride deficiency results in increased hypotonic response] which results in increased secretion of Taurine], in Hippocampus (PMID 11512036)
- the compound inhibits the reaction [Snake Venoms results in increased muscle contraction], in Heart Atria (PMID 24973630)
- the compound inhibits the reaction [Zymosan results in increased vasoconstriction], in Liver, Blood Vessels (PMID 3104084)

Compound: 4-bromophenacyl bromide (MeSH C006821)
